Organism: Magnusiomyces magnusii (Yeast) (Dipodascus magnusii)

Sub-pathway: UMP from orotate
Step 2 of 2: Orotidine 5'-phosphate decarboxylase, gene URA3, UniProt Q12604, EC 4.1.1.23
  orotidine 5'-phosphate + H(+) = UMP + CO2 [RHEA:11596]

Pathway: UMP biosynthesis via de novo pathway (pyrimidine metabolism) in Magnusiomyces magnusii (Yeast) (Dipodascus magnusii).
